MNXR96604: CEPTC 18 1 20 4

Reaction: CDP-choline (MNXM1103046) + Dag hs 18 1 20 4 (MNXM146138) = CMP (MNXM1103302) + Pchol hs 18 1 20 4 (MNXM147584)
Not balanced or not checked.

The same reaction in each source database:
- BiGG CEPTC_18_1_20_4 (CEPTC 18 1 20 4): CMP C9H12N3O8P + H+ + Pchol hs 18 1 20 4[c] = CDPcholine C14H25N4O11P2 + Dag hs 18 1 20 4[c]
